Relations of Homo sapiens TMIGD1 in Comparative Toxicogenomics Database, through Pathway Commons

TMIGD1 is affected by 2-palmitoylglycerol [PMID 37199045]; aflatoxin B1 [PMID 27153756].